1-phenyl-3-(3-C-glucosyl-2,4,6-trihydroxyphenyl)propane-1,3-dione (cpd32097) in ModelSEED biochemistry

formula C21H22O10, charge 0, mass 434.399; SMILES O=C(CC(=O)c1c(O)cc(O)c([C@@H]2O[C@H](CO)[C@@H](O)[C@H](O)[C@H]2O)c1O)c1ccccc1; InChIKey PLVDZVRDRCLHQP-VJXVFPJBSA-N

MetaCyc CPD-15091

Formed in:
- UDP-glucose + 2,5,7-trihydroxyflavanone => UDP + H+ + 1-phenyl-3-(3-C-glucosyl-2,4,6-trihydroxyphenyl)propane-1,3-dione (rxn43720)
- UDP-glucose + 1-phenyl-3-(2,4,6-trihydroxyphenyl)propane-1,3-dione => UDP + H+ + 1-phenyl-3-(3-C-glucosyl-2,4,6-trihydroxyphenyl)propane-1,3-dione (rxn46452)
Consumed in:
- 1-phenyl-3-(3-C-glucosyl-2,4,6-trihydroxyphenyl)propane-1,3-dione <=> H2O + 2 H+ + 6-C-glucosyl chrysin (rxn40925)
- 1-phenyl-3-(3-C-glucosyl-2,4,6-trihydroxyphenyl)propane-1,3-dione <=> H2O + H+ + 8-C-glucosyl chrysin (rxn42686)